Biosynthetic pathway of melanin in A
Melanin is an essential component for the integrity of the cell wall of Aspergillus fumigatus conidia. Marc Pihet, et al. BMC Microbiol. 2009;9:177-177. PMC2740851, F1

Biosynthetic pathway of melanin in A. fumigatus. White mutants obtained by Brakhage [] and Kwon-Chung [] had mutations in the ALB1 (also called PKSP) gene. Steps inhibited by commercialised DHN-melanin inhibitors are localized (Tc, tricyclazole; Pq, pyroquilon; Fx, fenoxanil). 1,3,6,8-THN, 1,3,6,8-tetrahydroxynaphthalene; 1,3,8-THN, 1,3,6,8-trihydroxynaphthalene; DHN, dihydroxynaphthalene (adapted from Tsai et al. []).
